Possible Homo sapiens genes, matched automatically to the figure's text: MST1, LATS1, LATS2

Caption: Willin, merlin and ezrin are all FERM containing proteins that can influence proper functioning of the cytoskeleton, cell to cell junction complexes (TJ: tight junctions, AJ: adherens junctions) and the hippo signalling pathway. The perturbation of the FERM proteins result in nuclear localization of WW proteins (YAP/TAZ) switching on the transcription of target genes, many of which are involved in cancer progression.
Paper: Willing to Be Involved in Cancer. Frank J. Gunn-Moore, et al. Genes (Basel). 2016 Jul;7(7):37. PMC4962007, Figure 3
Pathway figure: Willin, merlin and ezrin are all FERM containing proteins that can influence proper functioning of the cytoskeleton, cell to cell junction complexes (TJ: tight junctions, AJ: adherens junctions) and the hippo signalling pathway
